# IL2+IL2RA+IL2RB+IL2RG
Organism: Homo sapiens

Ligands in cell-cell communication lists:
IL2 (Interleukin-2): listed by CellPhoneDB (via LIANA), OmniPath ligrecextra